Regulated operon: arfM
Species: Bacillus subtilis 168
Database: DBTBS 4.1

Genes
Genes Synonyms Direction Genome position Function COG ID
arfM ywiD - 3830141..3830617 COG0664T

Operon evidence: Genome analysis
Reference: Presecan E, et al. (1997), Genbank Z97884

Promoters

Binding factor Regulation Location Absolute position Binding seq.(cis-element) Experimental evidence
FNR Positive -52:-29 3830671..3830694 AGGCTGTGAAATACATCACTGCTG Marino M, et al. (2001): RG SDM DB
Cruz Ramos H, et al. (1995): HM
Reents H, et al. (2006): AR
SigA Promoter -52:+7 3830636..3830694 AGGCTGTGAAATACATCACTGCTGTACAGGCTCAGTCGAGCTACACTAAAGCTATCCTT Cruz Ramos H, et al. (1995): PE
Marino M, et al. (2001): PE
ArfM Negative ND ND ND Marino M, et al. (2001): RG DB

Terminator

Terminator sequence Absolute position Position from stop codon Free energy [kcal/mol] Downstream of
TGAGCCCGGTTCTTAAATAGAGCCGGTTTTTTTTGATCTTT
     >>>>>>>>     <<<<<<<<
3830131..3830151
-10..10
-12.9
arfM
